Petroleum
Boreogadus saida, Comparative Toxicogenomics Database, MeSH D010578

Petroleum results in increased expression of mRNA:
- CAT, CYP1A, SOD2 (PMID 20004486)
